# Atazanavir sulfate (JAN/USAN)
KEGG drug D01276
Also called: Reyataz (TN)

[Properties]
Formula: C38H52N6O7. H2SO4
Exact mass: 802.3571
Mol weight: 802.94

[Efficacy]
Antiviral, HIV protease inhibitor

[Diseases]
HIV-1 infection

[Targets]
HIV protease

[Pathways of the targets]
Viral genome structure (ko03230)
Viral life cycle - HIV-1 (ko03250)

[Interactions]
CYP inhibition: CYP3A4
Enzyme inhibition: UGT1A1

[Class]
Antiviral
DG03107  Anti-HIV agent
DG01647  HIV protease inhibitor
Metabolizing enzyme inhibitor
DG02852  CYP3A/CYP3A4 inhibitor
DG01522  CYP3A4 inhibitor
DG02887  UGT1A1 inhibitor

[Classification]
Anatomical Therapeutic Chemical (ATC) classification > J ANTIINFECTIVES FOR SYSTEMIC USE > J05 ANTIVIRALS FOR SYSTEMIC USE > J05A DIRECT ACTING ANTIVIRALS > J05AE Protease inhibitors > J05AE08 Atazanavir
USP drug classification > Antivirals > Anti-HIV Agents, Protease Inhibitors (PI) > Atazanavir
Drug groups > Antiviral > DG03107  Anti-HIV agent > DG01647  HIV protease inhibitor > DG00657  Atazanavir
Drug groups > Metabolizing enzyme inhibitor > DG02852  CYP3A/CYP3A4 inhibitor > DG01522  CYP3A4 inhibitor > DG00657  Atazanavir
Drug groups > Metabolizing enzyme inhibitor > DG02887  UGT1A1 inhibitor > DG00657  Atazanavir
Drug classes > Antiviral > DG03107  Anti-HIV agent
Antimicrobials > Antivirals > Polyprotein cleavage inhibitor > HIV protease inhibitor
New drug approvals in the USA [br08319.html] > New molecular entities and new therapeutic biological products
New drug approvals in Europe [br08329.html] > European public assessment reports (EPAR) authorised medicine
New drug approvals in Japan [br08318.html] > Drugs with new active ingredients
New drug approvals in the USA, Europe and Japan [br08328.html] > Approval dates by FDA, EMA and PMDA
Drug metabolizing enzymes and transporters [br08309.html] > Drug metabolizing enzymes

[Comment]
Treatment of acute and chronic HIV infection
ATC code: J05AE08
Chemical structure group: DG00657
Product (DG00657): D01276<US>
Product (mixture): D10753<US>

[Cross-references]
CAS: 229975-97-7
PubChem: 7848339
ChEBI: 31243
LigandBox: D01276
NIKKAJI: J2.046.067I
